Reaction: NAD+ + 1-Deoxy-1-amino-sorbitol <-> Unknown + NADH + H+ (SABIO-RK)

Ovis aries: L-iditol 2-dehydrogenase (EC 1.1.1.14), SORD (P07846). Source: Substrate specificity of sheep liver sorbitol dehydrogenase (PMID 9461546).
  - NAD+ + 1-Deoxy-1-amino-sorbitol => Unknown + H+ + NADH; tissue liver; pH 7.4, 23.5 °C; kcat/Km(1-Deoxy-1-amino-sorbitol) 2.2e+04 M^-1 s^-1, concentration(1-Deoxy-1-amino-sorbitol) 0.0116 to 0.29 M, Km(1-Deoxy-1-amino-sorbitol) 0.058 M, kcat 1.3 s^-1, concentration(NAD+) 0.001 M
  - 1-Deoxy-1-amino-sorbitol + NAD+ => Unknown + H+ + NADH; tissue liver; pH 9.9, 23.5 °C; kcat/Km(1-Deoxy-1-amino-sorbitol) 2.515e+06 M^-1 s^-1, concentration(1-Deoxy-1-amino-sorbitol) 0.00066 to 0.0165 M, kcat 8.3 s^-1, concentration(NAD+) 0.001 M, Km(1-Deoxy-1-amino-sorbitol) 0.0033 M